Carnitine biosynthesis in Gadus morhua subsp. callarias (Baltic cod) (Gadus callarias)

Class: Amine and polyamine biosynthesis

Member: 4-trimethylaminobutyraldehyde dehydrogenase, gene aldh9A1, UniProt P56533, EC 1.2.1.47, 1.2.1.3
  4-(trimethylamino)butanal + NAD(+) + H2O = 4-(trimethylamino)butanoate + NADH + 2 H(+) [RHEA:17985]
  an aldehyde + NAD(+) + H2O = a carboxylate + NADH + 2 H(+) [RHEA:16185]
  Location: Cytoplasm, cytosol
  Evidence for the pathway: by similarity
